CRELD2: innate immunity interactions
Curated in InnateDB. Organism: Homo sapiens.

- CDKN2A interacts with CRELD2 (physical association). coimmunoprecipitation, epithelial cell, embryonic kidney cell line, PMID 21988832; affinity chromatography technology, PMID 21988832
- CRELD2 interacts with LYL1 (physical association; CRELD2 dna). chromatin immunoprecipitation array, lymphocyte, chronic myeloid leukemia cell line, PMID 18160048
- ZFP41 interacts with CRELD2 (physical association). anti tag coimmunoprecipitation, epithelial cell, embryonic kidney cell line, PMID 26186194
- ZPBP2 interacts with CRELD2 (physical association). anti tag coimmunoprecipitation, epithelial cell, embryonic kidney cell line, PMID 26186194